SLC25A3: innate immunity interactions
Curated in InnateDB. Organism: Homo sapiens.

- ADRB2 physically associates with SLC25A3 (physical association). coimmunoprecipitation, epithelial cell, embryonic kidney cell line, PMID 23798571
- CDK2 physically associates with SLC25A3 (physical association). coimmunoprecipitation, embryonic stem cell line, PMID 21319273